# 2,3,5-Tribromoindole
KEGG compound C23196
Also called: 2,3,5-Tribromo-1H-indole

Properties
- Formula: C8H4Br3N
- Exact mass: 350.7894
- Mol weight: 353.84

Reactions
- 5-Bromoindole + 2 Bromide + 2 FADH2 + 2 Oxygen + 2 H+ <=> 2,3,5-Tribromoindole + 2 FAD + 4 H2O (R13746, EC 1.14.19.-)
- 5,7-Dibromoindole-3-carbonitrile + 2,3,5-Tribromoindole <=> Aetokthonotoxin (R13748)

Pathways
- Biosynthesis of various other secondary metabolites (map00997)
- Metabolic pathways (map01100)
- Biosynthesis of secondary metabolites (map01110)

Modules
- Aetokthonotoxin biosynthesis, tryptophan => aetokthonotoxin (M01073)

Cross-references
- PubChem: 530846643
